BAZ1B: innate immunity interactions
Curated in InnateDB. Organism: Homo sapiens.

RNF2 (RING1B) physically associates with BAZ1B (physical association). anti bait coimmunoprecipitation, epithelial cell, prostate gland, PMID 24457600